3beta,21-Dihydroxy-pregna-5,7,9(11)-trien-20-one diacetate
KEGG compound C14924

Properties:
  Formula: C25H32O5
  Exact mass: 412.225
  Mol weight: 412.5186

Cross-references:
  PubChem: 17395922
  ChEBI: 79449
  NIKKAJI: J2.790.723G
